# Atp8a1, ATPase, aminophospholipid transporter (APLT), class I, type 8A, member 1 (Mus musculus)

Lipid-related gene in the LIPID MAPS Proteome Database (LMP001611). Gene ID 11980. UniProt P70704.

Synonyms: AI481521; AI853962; APLT; AW743152; AW822227; Atp3a2; B230107D19Rik; ClassI
Map Location: 5 C3.1 5
EC Number: 3.6.3.1
Catalytic Activity: ATP + H(2)O + phospholipid(Side 1) = ADP + phosphate + phospholipid(Side 2).
Enzyme Regulation: ATPase activity is stimulated by phosphatidylserine (PS) and minimally by phosphatidylethanolamine (PE). {ECO:0000269 PubMed:16618126}.
Function: Catalytic component of a P4-ATPase flippase complex which catalyzes the hydrolysis of ATP coupled to the transport of aminophospholipids from the outer to the inner leaflet of various membranes and ensures the maintenance of asymmetric distribution of phospholipids. Phospholipid translocation seems also to be implicated in vesicle formation and in uptake of lipid signaling molecules. In vitro, its ATPase activity is selectively and stereospecifically stimulated by phosphatidylserine (PS). The flippase complex ATP8A1:TMEM30A seems to play a role in regulation of cell migration probably involving flippase-mediated translocation of phosphatidylethanolamine (PE) at the plasma membrane. Acts as aminophospholipid translocase at the plasma membrane in neuronal cells; the activity is associated with hippocampus-dependent learning. {ECO:0000269 PubMed:16618126, ECO:0000269 PubMed:20224745, ECO:0000269 PubMed:22007859, ECO:0000269 PubMed:23269685}.
Similarity: Belongs to the cation transport ATPase (P-type) (TC 3.A.3) family. Type IV subfamily. {ECO:0000305}.
Subcellular Location: Cytoplasmic vesicle, secretory vesicle, chromaffin granule membrane {ECO:0000250}; Multi-pass membrane protein {ECO:0000250}. Cytoplasmic granule {ECO:0000250}. Cell membrane {ECO:0000250}. Endoplasmic reticulum {ECO:0000250}. Golgi apparatus {ECO:0000250}. Note=Exit from the endoplasmic reticulum requires the presence of TMEM30A, but not TMEM30B. In the presence of TMEM30A, predominantly located in cytoplasmic punctate structures (By similarity). Localizes to plasma membranes of red blood cells. {ECO:0000250, ECO:0000269 PubMed:16643453}.
Subunit: Component of a P4-ATPase flippase complex which consists of a catalytic alpha subunit and an accessory beta subunit. Interacts with TMEM30A to form a flippase complex. {ECO:0000269 PubMed:23269685}.
Tissue Specificity: Found in most tissues except liver and testis. Most abundant in brain and lung. Also detected in fetal tissues. Isoform 1 is expressed in brain. Isoform 2 and isoform 3 are expressed in reticulocytes. {ECO:0000269 PubMed:16643453}.
Reactome pathways: Ion channel transport; Ion transport by P-type ATPases; Transmembrane transport of small molecules
GO function: ATP binding (IEA); cation-transporting ATPase activity (IEA); magnesium ion binding (IEA); phospholipid-translocating ATPase activity (IEA)
GO process: learning (IMP); positive regulation of cell migration (IMP); positive regulation of phospholipid translocation (IDA)
GO component: cytoplasmic vesicle (IEA); endoplasmic reticulum (IEA); Golgi apparatus (IEA); integral component of membrane (IEA); plasma membrane (IEA)
Domains: ATPase_P-typ_transduc_dom_A; Cation_transp_P_typ_ATPase; HAD-like domain; P-type ATPase, cytoplasmic domain N; P-type ATPase, phosphorylation site; P-type ATPase, subfamily IV